Caption: Fragmentation pathway showing the formation of product ions of (A) eslicarbazepine acetate, (B) Imp-A and (C) synthetic scheme of eslicarbazepine acetate and pathway for the formation of Imp-A.
Paper: Identification, synthesis and characterization of an unknown process related impurity in eslicarbazepine acetate active pharmaceutical ingredient by LC/ESI–IT/MS, 1H, 13C and 1H–1H COSY NMR. Saji Thomas, et al. J Pharm Anal. 2014 Oct;4(5):339-344. PMC5761219, F4
Pathway figure: Fragmentation pathway showing the formation of product ions of (A) eslicarbazepine acetate, (B) Imp-A and (C) synthetic scheme of eslicarbazepine acetate and pathway for the formation of Imp-A
